Reaction: L-Arginyl-protein + a tRNAArg = Protein + L-Arginyl-tRNA(Arg)
Not balanced or not checked.
Compounds:
- L-Arginyl-protein (MNXM73312; keggC:C16739), C10H18N6O4*2, charge 0, SMILES [*][C@H](NC(=O)[C@H]([*])NC(=O)[C@@H](N)CCCNC(=N)N)C(=O)O
- a tRNAArg (MNXM90751; metacycM:ARG-tRNAs), C28H34N11O21P3*, charge -3, SMILES [*]OP(=O)([O-])OC[C@H]1O[C@@H](N2C=CC(N)=NC2=O)[C@H](O)[C@@H]1OP(=O)([O-])OC[C@H]1O[C@@H](N2C=CC(N)=NC2=O)[C@H](O)[C@@H]1OP(=O)([O-])OC[C@H]1O[C@@H](N2C=NC3=C(N)N=CN=C32)[C@H](O)[C@@H]1O
- Protein (MNXM733321; keggC:C00017), C4H6N2O3*2, charge 0, SMILES [*][C@H](N)C(=O)N[C@@H]([*])C(=O)O
- L-Arginyl-tRNA(Arg) (MNXM741228; keggC:C02163), C26H41N9O17P2*2, charge 0, SMILES [*][C@@H]1O[C@H](CO)[C@@H](OP(=O)(O)OC[C@H]2O[C@@H]([*])[C@H](O)[C@@H]2OP(=O)(O)OC[C@H]2O[C@@H](N3C=NC4=C3N=CN=C4N)[C@H](OC(=O)[C@@H](N)CCCNC(=N)N)[C@@H]2O)[C@H]1O

The same reaction in each source database:
- KEGG: L-Arginyl-tRNA(Arg) + Protein <=> tRNA(Arg) + L-Arginyl-protein

Names: L-arginyl-tRNA(Arg):protein arginyltransferase; arginyltransferase
EC numbers: 2.3.2.8 (arginyltransferase)
Source identifiers: KEGG R03862
MetaNetX MNXR108483
